Coenzyme A biosynthesis in Pseudomonas aeruginosa (strain LESB58)

Class: Cofactor biosynthesis

Sub-pathway: CoA from (R)-pantothenate
Step 1 of 5: Type III pantothenate kinase, gene coaX (PLES_06491), UniProt B7V628, EC 2.7.1.33
  (R)-pantothenate + ATP = (R)-4'-phosphopantothenate + ADP + H(+) [RHEA:16373]
  Cofactors: NH4(+), K(+)
  Location: Cytoplasm
  Function: Catalyzes the phosphorylation of pantothenate (Pan), the first step in CoA biosynthesis.
  Evidence for the pathway: by sequence model
Step 4 of 5: Phosphopantetheine adenylyltransferase, gene coaD (PLES_03601), UniProt B7V2S6, EC 2.7.7.3
  (R)-4'-phosphopantetheine + ATP + H(+) = 3'-dephospho-CoA + diphosphate [RHEA:19801]
  Cofactors: Mg(2+)
  Location: Cytoplasm
  Function: Reversibly transfers an adenylyl group from ATP to 4'-phosphopantetheine, yielding dephospho-CoA (dPCoA) and pyrophosphate.
  Evidence for the pathway: by sequence model
